OptFlux repository model iLB1027: Transport of unknown mechanism
Organism: an organism that the file does not name
4 reactions and 8 genes.
The model file names no subsystems; reactions are grouped by the subsystem or pathway that their identifiers have in BiGG, VMH, KEGG or MetaCyc, so a group may be only a fragment of its pathway.

- H+ [cytoplasm] + Phosphate [cytoplasm] <=> H+ [peroxisome] + Phosphate [peroxisome]. Phosphate transport, peroxisome, encoded by G_306974.
- H+ [cytoplasm] + Phosphate [cytoplasm] <=> Phosphate [mitochondrion] + H+ [mitochondrion]. Phosphate transport, mitochondria, encoded by ((G_300954 or G_307771) or G_304600) or G_302557.
- H+ [cytoplasm] + Phosphate [cytoplasm] <=> H+ [extracellular space] + Phosphate [extracellular space]. Phosphate transport, extracellular, encoded by (G_308410 or G_311024) or G_300028.
- Succinate [peroxisome] => Succinate [cytoplasm]. Succinate transport out of peroxisome into the cytosol, encoded by G_306974.